moclobemide
Type: chemical
Organism: Homo sapiens
Identifier: CHEBI:83531

Targets:
- moclobemide (chemical) down-regulates the activity of MAOA by chemical inhibition. PMID 21680183
- moclobemide (chemical) down-regulates the activity of MAOB by chemical inhibition. PMID 21680183